Reaction: H+ + NADPH + O2 + 1,2-Dibromoethane <-> H2O + NADP+ + Hydrobromic acid + 2-Bromoacetaldehyde (SABIO-RK)
Pathways: Metabolism of xenobiotics by cytochrome P450
KEGG Reaction: R07112